Cers1 (Ceramide synthase 1, P27545), Mus musculus

Lipid metabolism enzyme curated in SwissLipids (SLP:000000115). Curated reactions: 3.

- octadecanoyl-CoA + sphinganine => CoA + H+ + N-(octadecanoyl)-sphinganine [RHEA:36548]
- eicosanoyl-CoA + octadecasphinganine => CoA + N-(eicosanoyl)-sphinganine + H+ [RHEA:36556]
- 2-hydroxyoctadecanoyl-CoA + octadecasphinganine => N-(2-hydroxyoctadecanoyl)sphinganine + CoA + H+ [RHEA:36616]